Sirolimus
Caenorhabditis elegans, Comparative Toxicogenomics Database, MeSH D020123

Effects on cell and tissue processes:
- Sirolimus results in increased positive regulation of autophagosome assembly, in Tissues (PMID 34902447)
